Curated chemical-gene interactions, Comparative Toxicogenomics Database
Organism: organism not stated

Effects on cell and tissue processes:
- the compound results in increased TORC1 signaling, in Fibroblasts (PMID 26369790)
- Sirolimus inhibits the reaction [the compound results in increased TORC1 signaling], in Fibroblasts (PMID 26369790)

Compound: Pasteurella multocida toxin (MeSH C062258)
